Ezetimibe
organism not stated, Comparative Toxicogenomics Database, MeSH D000069438

Ezetimibe results in decreased activity of protein:
- NPC1L1 (PMID 17130282)
